Organism: Saccharomyces cerevisiae S288C
Source: CYC2008 curated catalogue

Subunits:
1. RAV1
2. RAV2
3. SKP1

Method: Affinity Capture-Western
References: PMID 11283612

Complex: RAVE complex